Drug: Krypton clathrate Kr 85 (USAN)
KEGG drug D04655

Efficacy:
- Radioactive agent

Cross-references:
- PubChem: 47206498
